Organism: Homo sapiens

Receptors in cell-cell communication lists:
ITGA10+ITGB1: listed by CellChatDB (via LIANA), CellChatDB v2, CellPhoneDB (via LIANA), ICELLNET (via LIANA), LIANA consensus, OmniPath ligrecextra; COLLAGEN signalling; ecm-receptor; KEGG: hsa04512; PMID 15147720, 21421911, 16988024, 26857815
ITGA11+ITGB1: listed by CellChatDB (via LIANA), CellChatDB v2, CellPhoneDB (via LIANA), ICELLNET (via LIANA), LIANA consensus, OmniPath ligrecextra; COLLAGEN signalling; ecm-receptor; KEGG: hsa04512; PMID 15147720, 21421911, 16988024, 26857815
ITGA2+ITGB1: listed by CellChatDB (via LIANA), CellChatDB v2, CellPhoneDB (via LIANA), ICELLNET (via LIANA), LIANA consensus, OmniPath ligrecextra; COLLAGEN signalling; ecm-receptor; KEGG: hsa04512; PMID 15147720, 21421911, 16988024, 26857815
ITGA1+ITGB1: listed by CellChatDB (via LIANA), CellChatDB v2, CellPhoneDB (via LIANA), ICELLNET (via LIANA), LIANA consensus; COLLAGEN signalling; ecm-receptor; KEGG: hsa04512
CD44 (CD44 antigen): listed by CellChatDB (via LIANA), CellChatDB v2, LIANA consensus, OmniPath ligrecextra; COLLAGEN signalling; ecm-receptor; KEGG: hsa04512; stimulation
GP6 (Platelet glycoprotein VI): listed by CellChatDB (via LIANA), CellChatDB v2, LIANA consensus, OmniPath ligrecextra; COLLAGEN signalling; ecm-receptor; KEGG: hsa04512; stimulation
ITGA3+ITGB1: listed by CellChatDB (via LIANA), CellChatDB v2, LIANA consensus, OmniPath ligrecextra; COLLAGEN signalling; ecm-receptor; KEGG: hsa04512
ITGA9+ITGB1: listed by CellChatDB (via LIANA), CellChatDB v2, LIANA consensus, OmniPath ligrecextra; COLLAGEN signalling; ecm-receptor; KEGG: hsa04512
ITGAV+ITGB8: listed by CellChatDB (via LIANA), CellChatDB v2, LIANA consensus, OmniPath ligrecextra; COLLAGEN signalling; ecm-receptor; KEGG: hsa04512
SDC1 (Syndecan-1): listed by CellChatDB (via LIANA), CellChatDB v2, LIANA consensus, OmniPath ligrecextra; COLLAGEN signalling; ecm-receptor; KEGG: hsa04512; stimulation
SDC4 (Syndecan-4): listed by CellChatDB (via LIANA), CellChatDB v2, OmniPath ligrecextra; COLLAGEN signalling; ecm-receptor; KEGG: hsa04512; stimulation
ITGB1+ITGA1: listed by CellPhoneDB v5, ICELLNET v2; Adhesion by Collagen/Integrin; adhesion-adhesion; ECM interaction: COL; PMID 15147720, 26857815, 16988024, 21421911
ITGB1+ITGA10: listed by CellPhoneDB v5, ICELLNET v2; Adhesion by Collagen/Integrin; adhesion-adhesion; ECM interaction: COL; PMID 15147720, 26857815, 16988024, 21421911
ITGB1+ITGA11: listed by CellPhoneDB v5, ICELLNET v2; Adhesion by Collagen/Integrin; adhesion-adhesion; ECM interaction: COL; PMID 15147720, 26857815, 16988024, 21421911
ITGB1+ITGA2: listed by CellPhoneDB v5, ICELLNET v2; Adhesion by Collagen/Integrin; adhesion-adhesion; ECM interaction: COL; PMID 15147720, 26857815, 16988024, 21421911
DDR1 (Epithelial discoidin domain-containing receptor 1): listed by ICELLNET v2; ECM interaction: COL; PMID 16626936, 9659900
ITGA1 (Integrin alpha-1): listed by NicheNet v2
ITGA10 (Integrin alpha-10): listed by NicheNet v2
ITGA11 (Integrin alpha-11): listed by NicheNet v2
ITGA2 (Integrin alpha-2): listed by NicheNet v2
ITGB1 (Integrin beta-1): listed by NicheNet v2

Ligand: COL6A6
Protein name: Collagen alpha-6(VI) chain